Text mining of the figure suggests these Homo sapiens genes: APRT, MFAP1, ATP8A2, GPI, GNPDA1, ALPL, NT5E, ENPP1

Caption: A model of the purinergic pathway in vascular cells. ATP is converted to pyrophosphate and AMP by ENPP1. CD73 converts AMP to inorganic phosphate and adenosine, which binds to plasma membrane receptors that induce intracellular signaling. This lowers tissue neutral alkaline phosphatase (TNAP), an extracellular, membrane-bound protein. In the absence of TNAP, extracellular pyrophosphate levels increase, inhibiting mineralization.
Paper: Vascular pathology of medial arterial calcifications in NT5E deficiency: Implications for the role of adenosine in pseudoxanthoma elasticum. Thomas C. Markello, et al. Mol Genet Metab. ;103(1):44-50. PMC3081917, F7
Pathway figure: A model of the purinergic pathway in vascular cells
